Caption: The role of pulmonary diseases in AD. The diagram illustrates the proposed pathway through which pulmonary diseases contribute to the development of AD. In patients with pulmonary conditions such as COPD and OSA, levels of oxidative stress markers (e.g., hydroxyl radical (OH·), singlet oxygen (1O2), and superoxide anion (O2·−)) increase in the bloodstream. Concurrently, levels of pro-inflammatory cytokines, including interleukin-6 (IL-6), tumor necrosis factor-alpha (TNF-α), and interleukin-8 (IL-8), are elevated. These factors can trigger several pathological mechanisms, including immune dysregulation, disruption of the blood–brain barrier, and exacerbated oxidative stress, which ultimately lead to neuronal apoptosis, increased amyloid-beta (Aβ) deposition, and protein misfolding, thereby contributing to the onset or progression of AD
Paper: Acupuncture Modulation of the Lung–Brain Axis in Alzheimer’s Disease: Mechanisms and Therapeutic Perspectives. Jiaxing Zou, et al. Brain Sci. 2025 Oct;15(10). PMC12563981, F2
Pathway figure: Pulmonary diseases in AD
